# Foxa2 (forkhead box A2)

Organism: Rattus norvegicus
Source: PhosphoSitePlus regulatory sites

Modified sites with a known effect (2):
- K6 sumoylation: __MLGAVkMEGHEPS | function: protein stabilization | process: transcription, induced | PMID 23118920
- S283 phosphorylation: TAPGTQAsQVQLGEA | process: transcription, altered | PMID 19478084

Protein type: DNA-binding; Transcription factor
UniProt: P32182
